Reaction: PMF [side 1] + N-acetyl-D-muramate [side 1] = PMF [side 2] + N-acetyl-D-muramate [side 2]
Mass and charge balanced. Transport between compartments.
Compounds:
- PMF (MNXM01; mnx:PMF), H, charge 1, SMILES [H+]
- N-acetyl-D-muramate (MNXM732758; chebi:28881), C11H18NO8, charge -1, SMILES CC(=O)N[C@H]1C(O)O[C@H](CO)[C@@H](O)[C@@H]1O[C@H](C)C(=O)[O-]

The same reaction in each source database:
- ModelSEED: H+ [outside] + N-Acetylmuramate [outside] = H+ [inside] + N-Acetylmuramate [inside]

Names: TRANS-RXNAVI-26524.ce.brachyexp.NACMUR_NACMUR

Source identifiers: ModelSEED rxn29661
MetaNetX MNXR178943
